Pathway figure: A, Metabolic pathway for the synthesis of MAs, based on existing data
Paper: Three Nicotianamine Synthase Genes Isolated from Maize Are Differentially  Regulated by Iron Nutritional Status. Daichi Mizuno, et al. Plant Physiol. 2003 Aug;132(4):1989-1997. PMC181284, F1

Caption: A, Metabolic pathway for the synthesis of MAs, based on existing data. A dioxymugineic acid synthase gene was recently cloned from barley (Hordeum vulgare). B, Nicotianamine synthase (NAS) catalyzes S-adenosyl-Met (SAM) trimerization and ring formation to synthesize NA. Bold lines indicate the unit incorporated into NA.
